hydroxysteroid 17beta dehydrogenase 11
KEGG ortholog K25779
Symbol: HSD17B11
EC: 1.1.1.-

Reactions catalysed
* Androstan-3alpha,17beta-diol + NAD+ <=> Androsterone + NADH + H+ (R13039)

Pathways
* Steroid hormone biosynthesis (map00140)
* Metabolic pathways (map01100)

Genes in model organisms
* Homo sapiens (human): HSD17B11
* Mus musculus (house mouse): Hsd17b11
* Rattus norvegicus (rat): Hsd17b11

References
* Chai Z et al. 17 beta-hydroxysteroid dehydrogenase type XI localizes to human steroidogenic cells. Endocrinology 144:2084-91 (2003) PMID:12697717
